Pathway figure: Metabolic and transcriptional analyses in response to potent inhibitors establish MEP pathway as major route for camptothecin biosynthesis in Nothapodytes nimmoniana (Graham) Mabb
Paper: Metabolic and transcriptional analyses in response to potent inhibitors establish MEP pathway as major route for camptothecin biosynthesis in Nothapodytes nimmoniana (Graham) Mabb. Gulzar A. Rather, et al. BMC Plant Biol. 2019;19:301. PMC6617690, F1
Text mining of the figure suggests these Homo sapiens genes: CCL28, OFCC1

Caption: An overview of mevalonate and non-mevalonate pathways: DXR- deoxy-xylulose-5-phosphate reductoisomerase; MEPCT-methyl erythritol-4-phosphate cytidyltransferase; DPCMEK-diphosphocytidyl-2-methyl-D-erythritol kinase; MECDPS-methyl-D-erythritol 2,4-cyclodiphosphate synthase; HMBEDPR-hydroxy-3-methyl but-2-enyl diphosphate reductase; HMG; Hydroxymethylglutaryl-CoA reductase; MK-mevalonate kinase;PMK-phosphomevalonate kinase; DPMD-diphosphomevalonate decarboxylase
